# tRNA precursor
KEGG compound C02211

[Properties]
* Formula: C10H17O10PR2(C5H8O6PR)n

[Reactions]
* tRNA precursor + 2 CTP + ATP <=> tRNA with a 3' CCA end + 3 Diphosphate (R09382, EC 2.7.7.72)
* tRNA precursor + CTP <=> tRNA with a 3' cytidine + Diphosphate (R09383, EC 2.7.7.72)

[Cross-references]
* PubChem: 5279
* ChEBI: 10668
